MNXR152197: murein D,D-carboxypeptidase (murein5p4p) (periplasm)

Reaction: D-alanine + peptidoglycan dimer with tetrapeptide stems (meso-diaminopimelate containing) = peptidoglycan dimer with pentapeptide and tetrapeptide stems (meso-diaminopimelate containing) + H2O
Mass and charge balanced.
Compounds:
- D-alanine (MNXM1105731; chebi:57416), C3H7NO2, charge 0, SMILES C[C@@H]([NH3+])C(=O)[O-]
- peptidoglycan dimer with tetrapeptide stems (meso-diaminopimelate containing) (MNXM741017; metacycM:CPD0-2269), C74H116N14O41, charge -4, SMILES CC(=O)N[C@@H]1[C@@H](O[C@H](C)C(=O)N[C@@H](C)C(=O)N[C@H](CCC(=O)N[C@@H](CCC[C@@H]([NH3+])C(=O)[O-])C(=O)N[C@H](C)C(=O)[O-])C(=O)[O-])[C@H](O[C@@H]2O[C@H](CO)[C@@H](OC3O[C@H](CO)[C@@H](O[C@@H]4O[C@H](CO)[C@@H](O)[C@H](O)[C@H]4NC(C)=O)[C@H](O[C@H](C)C(=O)N[C@@H](C)C(=O)N[C@H](CCC(=O)N[C@@H](CCC[C@@H]([NH3+])C(=O)[O-])C(=O)N[C@H](C)C(=O)[O-])C(=O)[O-])[C@H]3NC(C)=O)[C@H](O)[C@H]2NC(C)=O)[C@@H](CO)O[C@@H]1O
- peptidoglycan dimer with pentapeptide and tetrapeptide stems (meso-diaminopimelate containing) (MNXM738656; metacycM:CPD0-2245), C77H121N15O42, charge -4, SMILES CC(=O)N[C@@H]1[C@@H](O[C@H](C)C(=O)N[C@@H](C)C(=O)N[C@H](CCC(=O)N[C@@H](CCC[C@@H]([NH3+])C(=O)[O-])C(=O)N[C@H](C)C(=O)N[C@H](C)C(=O)[O-])C(=O)[O-])[C@H](O[C@@H]2O[C@H](CO)[C@@H](OC3O[C@H](CO)[C@@H](O[C@@H]4O[C@H](CO)[C@@H](O)[C@H](O)[C@H]4NC(C)=O)[C@H](O[C@H](C)C(=O)N[C@@H](C)C(=O)N[C@H](CCC(=O)N[C@@H](CCC[C@@H]([NH3+])C(=O)[O-])C(=O)N[C@H](C)C(=O)[O-])C(=O)[O-])[C@H]3NC(C)=O)[C@H](O)[C@H]2NC(C)=O)[C@@H](CO)O[C@@H]1O
- H2O (WATER; mnx:WATER), H2O, charge 0, SMILES [H]O[H]
EC numbers: 3.4.16.4 (serine-type D-Ala-D-Ala carboxypeptidase)

The same reaction in each source database:
- ModelSEED rxn08893 (murein D,D-carboxypeptidase (murein5p4p) (periplasm); MDDCP4pp; murein D,D-carboxypeptidase (murein5p4p)): H2O + two linked disacharide pentapeptide and tetrapeptide murein units (uncrosslinked, middle of chain) = D-Alanine + two linked disacharide tetrapeptide murein units (uncrosslinked, middle of chain)
